MK0626
organism not stated, Comparative Toxicogenomics Database, MeSH C570834

MK0626 results in decreased activity of protein:
- DPP4 (PMID 24959755)
